ELP2 (elongator acetyltransferase complex subunit 2)
Homo sapiens, CollecTRI2

Regulator class: candidate transcription cofactor
Content: signed links from curated resources and from text mining of abstracts (ExTRI2); counts in brackets are statements of an increase or a decrease

Activated targets (8):
- FN1 (fibronectin 1): ExTRI2; PMID 29723529
- GSDMD (gasdermin D): ExTRI2; PMID 37830762
- HSPA4 (heat shock protein family A (Hsp70) member 4): ExTRI2 (4 up, 0 down); PMID 22069317
- MDM2 (MDM2 proto-oncogene): ExTRI2; PMID 26460617
- POU5F1 (POU class 5 homeobox 1): ExTRI2; PMID 10692469
- TGFB1 (transforming growth factor beta 1): ExTRI2; PMID 29723529
- TP53 (tumor protein p53): ExTRI2; PMID 26460617
- VIM (vimentin): ExTRI2; PMID 29723529

Repressed targets (4):
- BMPR2 (bone morphogenetic protein receptor type 2): ExTRI2; PMID 25486498
- CCND1 (cyclin D1): ExTRI2; PMID 25417721
- STAT3 (signal transducer and activator of transcription 3): ExTRI2 (1 up, 3 down); PMID 25417721, 37830762
- BCL2L1 (BCL2 like 1): ExTRI2; PMID 25417721

Targets with no sign in the literature, given a positive sign by the database's default rules (4):
- TBXA2R (thromboxane A2 receptor): ExTRI2; PMID 12551898
- BCL2 (BCL2 apoptosis regulator): ExTRI2; PMID 26354852
- NR5A1 (nuclear receptor subfamily 5 group A member 1): ExTRI2; PMID 9482669
- BAX (BCL2 associated X, apoptosis regulator): ExTRI2; PMID 26354852
